CTP biosynthesis via salvage pathway in Borrelia duttonii (strain Ly)

Class: Pyrimidine metabolism

Sub-pathway: CTP from cytidine
Step 1 of 3: Uridine kinase, gene udk (BDU_21), UniProt B5RLM3, EC 2.7.1.48
  uridine + ATP = UMP + ADP + H(+) [RHEA:16825]
  cytidine + ATP = CMP + ADP + H(+) [RHEA:24674]
  Location: Cytoplasm
  Evidence for the pathway: by sequence model
